Schematic diagram showing the cross talk between HCV and miR-373 inhibiting IFN signaling
Hepatitis C Virus-Mediated Enhancement of MicroRNA miR-373 Impairs the JAK/STAT Signaling Pathway. Anupam Mukherjee, et al. J Virol. 2015 Mar 15;89(6):3356-3365. PMC4337546, F7

Schematic diagram showing the cross talk between HCV and miR-373 inhibiting IFN signaling. HCV infection upregulates miR-373 in hepatocytes, which in turn inhibits JAK1 and IRF9 expression. Inhibition of JAK1 and IRF9 restricts STAT1 phosphorylation and blocks ISGF3 complex formation, respectively. This results in the inhibition of ISRE promoter activity. Arrows denote upregulation, and blunt arrows denote inhibition.

Candidate Homo sapiens genes, from OCR of the figure and alias matching: JAK1, TYK2, STAT2, STAT1
